Pathway: fatty acid biosynthesis
Organism: Escherichia coli (strain 55989 / EAEC)

Class: Lipid metabolism

Member: Acyl carrier protein, gene acpP (EC55989_1206), UniProt B7LG27
  Location: Cytoplasm
  Function: Carrier of the growing fatty acid chain in fatty acid biosynthesis.
  Evidence for the pathway: by sequence model
Member: 3-hydroxydecanoyl-[acyl-carrier-protein] dehydratase, gene fabA (EC55989_1003), UniProt B7LE54, EC 4.2.1.59, 5.3.3.14
  a (3R)-hydroxyacyl-[ACP] = a (2E)-enoyl-[ACP] + H2O [RHEA:13097]
  (3R)-hydroxydecanoyl-[ACP] = (2E)-decenoyl-[ACP] + H2O [RHEA:41860]
  (2E)-decenoyl-[ACP] = (3Z)-decenoyl-[ACP] [RHEA:23568]
  Location: Cytoplasm
  Function: Necessary for the introduction of cis unsaturation into fatty acids. Catalyzes the dehydration of (3R)-3-hydroxydecanoyl-ACP to E-(2)-decenoyl-ACP and then its isomerization to Z-(3)-decenoyl-ACP. Can catalyze the dehydratase reaction for beta-hydroxyacyl-ACPs with saturated chain lengths up to 16:0, being most active on intermediate chain length.
  Evidence for the pathway: by sequence model
